Curated chemical-gene interactions, Comparative Toxicogenomics Database
Organism: Rattus norvegicus

Effects on cell and tissue processes:
- Adenosine promotes the reaction [the compound results in increased histamine secretion mediated by immunoglobulin], in Mast Cells (PMID 6182749)
- the compound results in increased histamine secretion mediated by immunoglobulin, in Peritoneal Cavity (PMID 2434109)
- the compound results in increased histamine secretion mediated by immunoglobulin, in Mast Cells (PMID 2441100, 6182749)
- Cromolyn Sodium inhibits the reaction [the compound results in increased histamine secretion mediated by immunoglobulin], in Mast Cells (PMID 2441100)
- doqualast inhibits the reaction [the compound results in increased histamine secretion mediated by immunoglobulin], in Peritoneal Cavity (PMID 2434109)
- Ketotifen inhibits the reaction [the compound results in increased histamine secretion mediated by immunoglobulin], in Peritoneal Cavity (PMID 2434109)
- Theophylline inhibits the reaction [Adenosine promotes the reaction [the compound results in increased histamine secretion mediated by immunoglobulin]], in Mast Cells (PMID 6182749)
- Theophylline inhibits the reaction [the compound results in increased histamine secretion mediated by immunoglobulin], in Mast Cells (PMID 2441100, 6182749)
- tranilast inhibits the reaction [the compound results in increased histamine secretion mediated by immunoglobulin], in Peritoneal Cavity (PMID 2434109)
- tranilast inhibits the reaction [the compound results in increased histamine secretion mediated by immunoglobulin], in Mast Cells (PMID 2441100)
- the compound results in increased positive regulation of cytosolic calcium ion concentration, in Mast Cells, Cell Line (PMID 26350567)
- MCU protein promotes the reaction [the compound results in increased positive regulation of cytosolic calcium ion concentration], in Mast Cells, Cell Line (PMID 26350567)
- MICU1 protein promotes the reaction [the compound results in increased positive regulation of cytosolic calcium ion concentration], in Mast Cells, Cell Line (PMID 26350567)
- 4-amino-5-(4-methylphenyl)-7-(tert-butyl)pyrazolo(3,4-d)pyrimidine inhibits the reaction [the compound results in increased positive regulation of hydrogen peroxide biosynthetic process], in Basophils, Cell Line, Tumor (PMID 19467708)
- the compound results in increased positive regulation of hydrogen peroxide biosynthetic process, in Basophils, Cell Line, Tumor (PMID 19467708)
- ebselen inhibits the reaction [the compound results in increased positive regulation of hydrogen peroxide biosynthetic process], in Basophils, Cell Line, Tumor (PMID 19467708)
- manganese(III)-tetrakis(4-benzoic acid)porphyrin promotes the reaction [the compound results in increased positive regulation of hydrogen peroxide biosynthetic process], in Basophils, Cell Line, Tumor (PMID 19467708)
- Wortmannin inhibits the reaction [the compound results in increased positive regulation of hydrogen peroxide biosynthetic process], in Basophils, Cell Line, Tumor (PMID 19467708)
- the compound results in increased positive regulation of mast cell degranulation, in Mast Cells, Cell Line (PMID 26350567)
- MCU protein promotes the reaction [the compound results in increased positive regulation of mast cell degranulation], in Mast Cells, Cell Line (PMID 26350567)
- the compound results in increased positive regulation of mitochondrial calcium ion concentration, in Mast Cells, Cell Line (PMID 26350567)
- MCU protein promotes the reaction [the compound results in increased positive regulation of mitochondrial calcium ion concentration], in Mast Cells, Cell Line (PMID 26350567)
- MICU1 protein promotes the reaction [the compound results in increased positive regulation of mitochondrial calcium ion concentration], in Mast Cells, Cell Line (PMID 26350567)
- 4-amino-5-(4-methylphenyl)-7-(tert-butyl)pyrazolo(3,4-d)pyrimidine promotes the reaction [the compound results in increased positive regulation of superoxide anion generation], in Basophils, Cell Line, Tumor (PMID 19467708)
- the compound results in increased positive regulation of superoxide anion generation, in Basophils, Cell Line, Tumor (PMID 19467708)
- Calcium deficiency inhibits the reaction [the compound results in increased positive regulation of superoxide anion generation], in Basophils, Cell Line, Tumor (PMID 19467708)
- ebselen promotes the reaction [the compound results in increased positive regulation of superoxide anion generation], in Basophils, Cell Line, Tumor (PMID 19467708)
- manganese(III)-tetrakis(4-benzoic acid)porphyrin inhibits the reaction [the compound results in increased positive regulation of superoxide anion generation], in Basophils, Cell Line, Tumor (PMID 19467708)
- Wortmannin promotes the reaction [the compound results in increased positive regulation of superoxide anion generation], in Basophils, Cell Line, Tumor (PMID 19467708)

Compound: Antigens (MeSH D000941)
